TAF8
Organism: Homo sapiens
Identifier: Q7Z7C8
Protein name: Transcription initiation factor TFIID subunit 8

Regulation collected from pathway and interaction resources:
1. TAF1 (Transcription initiation factor TFIID subunit 1) acts on TAF8 [HINT, HPRD, PhosphoPoint; PMID 33795473, 33958484, 33961781, 36201575, 38127763, 14580349]
2. AR (Androgen receptor) regulates transcription of TAF8 [HTRIdb; PMID 20610535]
3. FOXP3 (Forkhead box protein P3) regulates transcription of TAF8 [HTRIdb; PMID 20554955]
4. MYC (Myc proto-oncogene protein) induces transcription of TAF8 [HTRI, HTRIdb, DoRothEA confidence D; PMID 12695333]
5. Binding partners, no direction known: TAF10 [DIP, HINT, HPRD, IntAct; PMID 23292512, 14580349, 15870280, 17375202, 25586196, 30442764, 33795473, 33958484, 33961781, 36201575, 38127763]; TAF12 [HINT, HPRD; PMID 23292512, 33961781, 14580349]; TAF2 [HINT, HPRD; PMID 27007846, 30442764, 33795473, 33958484, 33961781, 36201575, 38127763, 14580349]; TAF4 [HINT, HPRD, Lit-BM-17; PMID 11564872, 23292512, 30442764, 33795473, 33958484, 33961781, 36201575, 38127763, 14580349, 26186194]; TAF5 [HINT, HPRD; PMID 17375202, 23292512, 30442764, 33795473, 33958484, 33961781, 36201575, 38127763, 14580349]; TAF6 [HINT, HPRD; PMID 17375202, 23292512, 27007846, 30442764, 33795473, 33958484, 33961781, 36201575, 38127763, 14580349]; TAF9 [HINT, HPRD; PMID 23292512, 30442764, 33795473, 33958484, 33961781, 36201575, 38127763, 14580349]; ZDHHC17 [HINT, IntAct, Lit-BM-17; PMID 33961781, 24705354, 26186194]

Intercellular roles and location: intracellular